MNXR193560: reaction in the MetaNetX namespace

Reaction: UDP (MNXM1102128) + beta-D-Gal-(1->4)-beta-D-Glc-(1->3)-alpha-D-GalNAc-PP-Und (MNXM1132636) + H(+) (MNXM1) = UDP-alpha-D-galactose (MNXM1104754) + beta-D-Glc-(1->3)-alpha-D-GalNAc-PP-Und (MNXM1132632)
Mass and charge balanced.
Compounds:
- UDP (MNXM1102128; chebi:58223), C9H11N2O12P2, charge -3, SMILES O=C1C=CN([C@@H]2O[C@H](COP(=O)([O-])OP(=O)([O-])[O-])[C@@H](O)[C@H]2O)C(=O)N1
- beta-D-Gal-(1->4)-beta-D-Glc-(1->3)-alpha-D-GalNAc-PP-Und (MNXM1132636; metacycM:CPD-23916), C75H123NO22P2, charge -2, SMILES CC(=O)N[C@H]1[C@@H](OP(=O)([O-])OP(=O)([O-])OC/C=C(/C)CC/C=C(/C)CC/C=C(/C)CC/C=C(/C)CC/C=C(/C)CC/C=C(/C)CC/C=C(/C)CC/C=C(/C)CC/C=C(\C)CC/C=C(\C)CCC=C(C)C)O[C@H](CO)[C@H](O)[C@@H]1O[C@@H]1O[C@H](CO)[C@@H](O[C@@H]2O[C@H](CO)[C@H](O)[C@H](O)[C@H]2O)[C@H](O)[C@H]1O
- H(+) (MNXM1; mnx:PROTON), H, charge 1, SMILES [H+]
- UDP-alpha-D-galactose (MNXM1104754; chebi:66914), C15H22N2O17P2, charge -2, SMILES O=C1C=CN([C@@H]2O[C@H](COP(=O)([O-])OP(=O)([O-])O[C@H]3O[C@H](CO)[C@H](O)[C@H](O)[C@H]3O)[C@@H](O)[C@H]2O)C(=O)N1
- beta-D-Glc-(1->3)-alpha-D-GalNAc-PP-Und (MNXM1132632; metacycM:CPD-23907), C69H113NO17P2, charge -2, SMILES CC(=O)N[C@H]1[C@@H](OP(=O)([O-])OP(=O)([O-])OC/C=C(/C)CC/C=C(/C)CC/C=C(/C)CC/C=C(/C)CC/C=C(/C)CC/C=C(/C)CC/C=C(/C)CC/C=C(/C)CC/C=C(\C)CC/C=C(\C)CCC=C(C)C)O[C@H](CO)[C@H](O)[C@@H]1O[C@@H]1O[C@H](CO)[C@@H](O)[C@H](O)[C@H]1O
EC numbers: 2.4.1

The same reaction in each source database:
- MetaCyc RXN-21954: UDP-alpha-D-galactose + beta-D-Glc-(1->3)-alpha-D-GalNAc-PP-Und => UDP + beta-D-Gal-(1->4)-beta-D-Glc-(1->3)-alpha-D-GalNAc-PP-Und + H+
